# Coagulation cascade
KEGG network variation map nt06514, Homo sapiens
Category: Pathway view; Immune system

[Members]
* Intrinsic pathway of coagulation cascade, F12 activation (N01506): F12 -- Kallikrein -> F12a
* Intrinsic pathway of coagulation cascade, F11 activation (N01507): F11 -- F12a -> F11a
* Intrinsic pathway of coagulation cascade, F9 activation (N01508): F9 -- F11a -> F9a -> (F9a+F8a)
* Intrinsic pathway of coagulation cascade, F8 activation (N01509): (F8+VWF) -- (F10a,F2a) -> F8a -> (F9a+F8a)
* Extrinsic pathway of coagulation cascade, F7 activation (N01503): F7 -- Protease -> F7a -> (F7a+F3)
* Common pathway of coagulation cascade, F10 activation (N01510): F10 -- ((F9a+F8a),(F7a+F3)) -> F10a -> (F10a+F5a)
* Common pathway of coagulation cascade, F5 activation (N01511): F5 -- F2a -> F5a -> (F10a+F5a)
* Common pathway of coagulation cascade, prothrombin activation (N01512): F2 -- (F10a+F5a) -> F2a
* Common pathway of coagulation cascade, fibrinogen to fibrin (N01513): FG -- F2a -> Fibrin
* Common pathway of coagulation cascade, F13 activation (N01514): F13 -- F2a -> F13a
* Regulation of coagulation cascade, HCF2 (N01521): SERPIND1 -| F2a
* Fibrinolytic system (N01518): PLG -- (PLAU,PLAT) -> Plasmin
* Regulation of fibrinolytic system, PAI (N01524): PAI -| (PLAU,PLAT)
* Regulation of fibrinolytic system, AAP (N01522): SERPINF2 -| Plasmin
* Regulation of fibrinolytic system, AAT (N01523): SERPINA1 -| (Plasmin,PLAU)
* Regulation of coagulation cascade, protein C system (N01515): PROC -- (F2a+THBD+PROCR) -> APC -> (APC+PROS1) -| (F5a,F8a)
* Kallikrein-kinin system, prekallikrein activation (N01516): KLKB1 -- F12a -> Kallikrein
* Kallikrein-kinin system, HMWK to bradykinin (N01517): KNG1 -- Kallikrein -> Bradykinin -> BDKRB
* Regulation of fibrinolytic system, C1INH (N01520): SERPING1 -| (F11a,F12a,Kallikrein,Plasmin,PLAU,C1R,C1S,MASP1/2)
* Regulation of coagulation cascade, AT3 (N01519): SERPINC1 -| (F2a,F9a,F10a,F11a,F12a)
* Regulation of VWF-GPIb-IX-V interaction, ADAMTS13 (N01831): ADAMTS13 -| VWF -> (GP1BA+GP1BB+GP9+GP5)

[Diseases]
* Hemophilia (H00219)
* Inherited thrombophilia (H00223)
* Hereditary angioedema (H01006)

[Cross-references]
* PATH: hsa04610
